(Z)-Dehydromatricaria ester
KEGG compound C08774
Also called: cis-Dehydromatricaria ester; (Z)-2-Decene-4,6,8-triynoic acid methyl ester

Properties
  Formula: C11H8O2
  Exact mass: 172.0524
  Mol weight: 172.18

Classification
  Lipids > FA  Fatty acyls > FA07 Fatty esters > FA0710 Short fatty esters

Cross-references
  CAS: 2739-57-3
  PubChem: 10967
  LIPIDMAPS: LMFA07011189
  KNApSAcK: C00000158 C00001280
  NIKKAJI: J711.147I
